MICB
Organism: Homo sapiens
Protein name: MHC class I polypeptide-related sequence B

Ligands in cell-cell communication lists:
1. KLRK1 (NKG2-D type II integral membrane protein): listed by Cellinker (via LIANA); most lists have ligand and receptor the other way round